Organism: Methylococcus capsulatus (strain ATCC 33009 / NCIMB 11132 / Bath)

Sub-pathway: AMP from IMP
Step 1 of 2: Adenylosuccinate synthetase, gene purA (MCA1978), UniProt Q606N8, EC 6.3.4.4
  IMP + L-aspartate + GTP = N(6)-(1,2-dicarboxyethyl)-AMP + GDP + phosphate + 2 H(+) [RHEA:15753]
  Cofactors: Mg(2+)
  Location: Cytoplasm
  Function: Plays an important role in the de novo pathway of purine nucleotide biosynthesis. Catalyzes the first committed step in the biosynthesis of AMP from IMP.
  Evidence for the pathway: by sequence model

Pathway: AMP biosynthesis via de novo pathway (purine metabolism) in Methylococcus capsulatus (strain ATCC 33009 / NCIMB 11132 / Bath).
